Drug: Loreclezole (USAN/INN)
KEGG drug D04780

## Properties
- Formula: C10H6Cl3N3
- Exact mass: 272.9627
- Mol weight: 274.53

## Efficacy
- Antiepileptic

## Cross-references
- CAS: 117857-45-1
- PubChem: 47206590
- LigandBox: D04780
